mycobactin peptide synthetase MbtE
KEGG ortholog K04789
Symbol: mbtE

Pathways:
- Biosynthesis of siderophore group nonribosomal peptides (map01053)

Functional classification:
- KEGG Orthology (KO) > Brite Hierarchies > Protein families: metabolism > Polyketide biosynthesis proteins
- Polyketide biosynthesis proteins > Nonribosomal peptide synthetase (NRPS) > Nonlinear NRPS > Mycobactin synthetase

Genes in model organisms:
- Mycobacterium tuberculosis H37Rv: mbtE

Cross-references:
- COG: COG1020

References:
- LaMarca BB et al. Participation of fad and mbt genes in synthesis of mycobactin in Mycobacterium smegmatis. J Bacteriol 186:374-82 (2004) doi:10.1128/JB.186.2.374-382.2004
